Organism: Homo sapiens

Steps (the source gives no order; links and order are inferred where one step's product is used by another):

(1)
Inputs: SMAD3/SMAD4
Outputs: SMAD3/SMAD4 {active} [nucleus]
Catalysed by: TGF-beta1 (TGFB1)
Where:
  SMAD3/SMAD4 = complex of SMAD4, SMAD3 {active}
  SMAD3/SMAD4 {active} = complex of SMAD4, SMAD3 {active}
Leads to: step 7, step 8, step 10, step 12, step 2

(2) Gene expression
Product: CDC25A
Inhibited by: SMAD3/SMAD4 {active} [nucleus]
Leads to: step 3, step 4

(3)
Inputs: Cyclin E/CDK2
Outputs: Cyclin E/CDK2 {active}
Catalysed by: CDC25A
Where:
  Cyclin E/CDK2 = complex of Cyclin E (CCNE1), CDK2
  Cyclin E/CDK2 {active} = complex of Cyclin E (CCNE1), CDK2
Leads to: step 4

(4)
Inputs: CDC25A
Outputs: CDC25A {active}
Catalysed by: Cyclin E/CDK2 {active}
Leads to: step 5

(5)
Inputs: CYCLIN D1/CDK4/CDK6
Outputs: CYCLIN D1/CDK4/CDK6 {active}
Catalysed by: CDC25A {active}
Where:
  CYCLIN D1/CDK4/CDK6 = complex of CDK4, CYCLIN D1 (CCND1), CDK6
  CYCLIN D1/CDK4/CDK6 {active} = complex of CDK4, CYCLIN D1 (CCND1), CDK6
Leads to: step 6

(6)
Inputs: RB/HDAC/ABL/E2F-1/DP-1
Outputs: E2F-1/DP-1
Takes place in: nucleus
Catalysed by: CYCLIN D1/CDK4/CDK6 {active}
Where:
  RB/HDAC/ABL/E2F-1/DP-1 = complex of c-ABL (ABL1), HDAC (HDAC1), E2F-1 (E2F1), RB (RB1), DP-1 (TFDP1)
  E2F-1/DP-1 = complex of E2F-1 (E2F1), DP-1 (TFDP1)
Leads to: step 22, step 23, step 24, step 25, step 26, step 27

(7) Gene expression
Product: p21 (CDKN1A)
Positive regulators: the process lateral inhibition | SMAD3/SMAD4 {active} [nucleus]
Leads to: step 19, step 20

(8) Gene expression
Product: CDKN2B
Positive regulators: SMAD3/SMAD4 {active} [nucleus]
Leads to: step 9

(9)
Inputs: CYCLIN D1/CDK4/CDK6
Outputs: CYCLIN D1/CDK4/CDK6 {inactive}
Catalysed by: CDKN2B
Where:
  CYCLIN D1/CDK4/CDK6 {inactive} = complex of CDK4, CYCLIN D1 (CCND1), CDK6

(10) Gene expression
Product: p27 (CDKN1B)
Positive regulators: the process lateral inhibition | SMAD3/SMAD4 {active} [nucleus]
Leads to: step 11

(11)
Inputs: Cyclin E/CDK2
Outputs: Cyclin E/CDK2 {inactive}
Catalysed by: p27 (CDKN1B)
Where:
  Cyclin E/CDK2 {inactive} = complex of Cyclin E (CCNE1), CDK2

(12) Gene expression
Product: p14arf (CDKN2A)
Positive regulators: the process replicative-senescence | SMAD3/SMAD4 {active} [nucleus]
Leads to: step 13

(13)
Inputs: CYCLIN D1/CDK4/CDK6
Outputs: CYCLIN D1/CDK4/CDK6 {inactive}
Catalysed by: p14arf (CDKN2A)

(14)
Inputs: ATM
Outputs: ATM {active}
Positive regulators: the process DNA damage
Leads to: step 15

(15)
Inputs: p53 (TP53)
Outputs: p53 (TP53) {active} [nucleus]
Catalysed by: ATM {active}
Leads to: step 18

(16)
Inputs: ATR
Outputs: ATR {active}
Positive regulators: the process DNA damage
Leads to: step 17

(17)
Inputs: p53 (TP53)
Outputs: p53 (TP53) {active} [nucleus]
Catalysed by: ATR {active}
Leads to: step 18

(18) Gene expression
Product: p21 (CDKN1A)
Positive regulators: the process replicative-senescence | p53 (TP53) {active} [nucleus]
Leads to: step 19, step 20

(19)
Inputs: p21 (CDKN1A)
Outputs: p21 (CDKN1A) {inactive}
Catalysed by: Cyclin E/CDK2

(20)
Inputs: Cyclin E/CDK2
Outputs: Cyclin E/CDK2 {inactive}
Catalysed by: p21 (CDKN1A)

(21)
Inputs: RB/HDAC/ABL/E2F-1/DP-1
Outputs: E2F-1/DP-1
Takes place in: nucleus
Catalysed by: Cyclin E/CDK2
Leads to: step 22, step 23, step 24, step 25, step 26, step 27

(22) Gene expression
Product: E2F-1 (E2F1)
Positive regulators: E2F-1/DP-1 [nucleus]

(23) Gene expression
Product: CDK1
Positive regulators: E2F-1/DP-1 [nucleus]

(24) Gene expression
Product: dihydrofolic reductase (DHFR)
Positive regulators: E2F-1/DP-1 [nucleus]

(25) Gene expression
Product: CYCLIN A (CCNA1)
Positive regulators: E2F-1/DP-1 [nucleus]

(26) Gene expression
Product: Cyclin E (CCNE1)
Positive regulators: E2F-1/DP-1 [nucleus]

(27) Gene expression
Product: TK
Positive regulators: E2F-1/DP-1 [nucleus]

(28)
Inputs: GSK3-beta (GSK3B)
Outputs: GSK3-beta (GSK3B) {active}
Positive regulators: the process growth-factor-withdrawal
Leads to: step 29

(29)
Inputs: CYCLIN D1/CDK4/CDK6
Outputs: CYCLIN D1/CDK4/CDK6 {inactive}
Catalysed by: GSK3-beta (GSK3B) {active}

Genes (26): ABL1, ATM, ATR, CCNA1, CCND1, CCNE1, CDC25A, CDK1, CDK2, CDK4, CDK6, CDKN1A, CDKN1B, CDKN2A, CDKN2B, DHFR, E2F1, GSK3B, HDAC1, RB1, SKP2, SMAD3, SMAD4, TFDP1, TGFB1, TP53

These steps make up the pathway: cell cycle: g1/s check point
BioCarta (as imported by the Pathway Interaction Database) g1pathway

Outcomes:
- protein ubiquitination: positive regulators: SKP2